symmetric dimethylarginine
Rattus norvegicus, Comparative Toxicogenomics Database, MeSH C024917

Effects on cell and tissue processes:
- [[bisphenol A co-treated with Dietary Fats] results in increased nitric oxide metabolic process] which results in increased abundance of symmetric dimethylarginine, in Plasma (PMID 31489946)
- [bisphenol A results in increased nitric oxide metabolic process] which results in increased abundance of symmetric dimethylarginine, in Plasma (PMID 31489946)
